Organism: Escherichia coli K-12 MG1655
General function: cellular response to DNA damage stimulus

Gene Ontology
Function: cellular response to DNA damage stimulus

Protein: Uncharacterized protein YhcF (yhcF, b3219, UniProt P45422)